Revisiting the Bacterial Phylum Composition in Metabolic Diseases Focused on Host Energy Metabolism
Revisiting the Bacterial Phylum Composition in Metabolic Diseases Focused on Host Energy Metabolism. Yeonmi Lee, et al. Diabetes Metab J. 2020 Oct;44(5):658-667. PMC7643595, F1

. Gut microbiota contribute to host energy absorption through the direct/indirect ways. Food intake alters the composition of the gut microbiota and the gut microbiota influences host energy absorption directly or indirectly while the nutrients are traveling in the intestine. The nutrients, which are obtained from a meal, undergo one of three routes during the digestive processes in the intestine, in face of energy metabolism, or the remains of them are excreted from the body. First, the nutrients such as carbohydrates, proteins, and lipids are digested and degraded with digestive enzymes and then absorbed into the host. Second, gut microbiota directly consume nutrients as their energy source. Lastly, the nutrients can be converted into metabolites such as short-chain fatty acids (SCFAs; acetate, butyrate, and propionate), trimethylamine N-oxide (TMAO), and indole propionate (IPA) by the gut microbiota. The gut microbiota producing metabolites are absorbed and circulated in the host. Acetate reduces the fat accumulation by stimulating the AMPK-peroxisome proliferator-activated receptor α (PPARα) pathway and G-protein-coupled receptor 43 (GPR43) in the liver and white adipose tissue (WAT), respectively []. Butyrate induces intestinal gluconeogenesis (IGN) via cAMP signal and decreases hepatic fat accumulation by GPR43 and releases phosphorylated hormone-sensitive lipase (p-HSL) by adrenergic β3 receptor (ARβ3). Moreover, butyrate activates thermogenesis in brown adipose tissue (BAT) and transformation to oxidative fibers in the skeletal muscle via the AMPK-peroxisome proliferator-activated receptor gamma coactivator 1α (PGC1α) pathway. Propionate, a precursor of glucose in tissues, stimulates IGN and hepatic gluconeogenesis. Gastrointestinal microbiome-producing SCFAs release gut hormones (glucagon like peptide-1 [GLP-1], peptide YY [PYY], cholecystokinin [CCK]) from enteroendocrine cells by stimulating GPR43. The gut hormones regulate appetite and satiety. Besides producing SCFAs, the gut microbiota can also produce TMAO, which is a major risk factor of cardiovascular disease. The IPA, which is produced from tryptophan by the gastrointestinal microbiome, improves insulin secretion. Lipopolysaccharide (LPS), produced by gram-negative bacteria, promote metabolic disease thought induction of inflammation as an endotoxin. Succinate, which fermented from dietary fiber by gut bacteria, activates IGN, resulting improving metabolic disease such as glucose homeostasis. Additionally, gut microbiota can convert primary bile acids into secondary bile acids in the intestine. The bile acids bind G protein-coupled bile acid receptor 1 (TGR5) upon the enteroendocrine cell and function as farnesoid X receptor (FXR) agonist. FFA, free fatty acid; AA, amino acid.

Text mining of the figure suggests these Homo sapiens genes: PYY, CCK, PPARA
